Pathway figure: Schematic views of the signal transduction pathway mediated by VraSR (a) and of the VraR-bindinding sites on the vraSR promoter (b)
Paper: The dimerization interface in VraR is essential for induction of the cell wall stress response in Staphylococcus aureus: a potential druggable target. Ghazal Tajbakhsh, et al. BMC Microbiol. 2019;19:153. PMC6612188, F1
